Pathway: riboflavin biosynthesis
Organism: Methanococcus maripaludis (strain DSM 14266 / JCM 13030 / NBRC 101832 / S2 / LL)

Class: Cofactor biosynthesis

Member: 2-amino-5-formylamino-6-ribosylaminopyrimidin-4(3H)-one 5'-monophosphate deformylase, gene arfB (MMP1705), UniProt Q6LWK4, EC 3.5.1.102
  2-amino-5-formylamino-6-(5-phospho-D-ribosylamino)pyrimidin-4(3H)-one + H2O = 2,5-diamino-6-(1-D-ribosylamino)pyrimidin-4(3H)-one 5'-phosphate + formate + H(+) [RHEA:27282]
  Cofactors: Fe(2+), Zn(2+)
  Function: Catalyzes the hydrolysis of the formamide of 2-amino-5-formylamino-6-ribosylamino-4(3H)-pyrimidinone 5'-monophosphate (FAPy) to form 2,5-diamino-6-ribosylamino-4(3H)-pyrimidinone 5'-phosphate (APy).
  Evidence for the pathway: by sequence model

Sub-pathway: riboflavin from 2-hydroxy-3-oxobutyl phosphate and 5-amino-6-(D-ribitylamino)uracil
Step 1 of 2: 6,7-dimethyl-8-ribityllumazine synthase, gene ribH (MMP0050), UniProt P61730, EC 2.5.1.78
  (2S)-2-hydroxy-3-oxobutyl phosphate + 5-amino-6-(D-ribitylamino)uracil = 6,7-dimethyl-8-(1-D-ribityl)lumazine + phosphate + 2 H2O + H(+) [RHEA:26152]
  Function: Catalyzes the formation of 6,7-dimethyl-8-ribityllumazine by condensation of 5-amino-6-(D-ribitylamino)uracil with 3,4-dihydroxy-2-butanone 4-phosphate. This is the penultimate step in the biosynthesis of riboflavin.
  Evidence for the pathway: by sequence model
